Molecular Pathways: Current Role and Future Directions of the Retinoic Acid Pathway In Cancer Prevention and Treatment
Molecular Pathways: Current Role and Future Directions of the Retinoic Acid Pathway In Cancer Prevention and Treatment. Roisin M. Connolly, et al. Clin Cancer Res. ;19(7):1651-1659. PMC3618522, Figure 1

In a series of enzymatic steps, Vitamin A (retinol) is metabolized through the oxidizing action of retinaldehyde (RDH) to retinal, and by retinaldehyde dehydrogenase (RALDH) to retinoic acid (RA). RA has three different isomers including all-trans, 9-cis, and 13-cis-retinoic acids. Retinoic acid is transported to the nucleus by the protein Cellular Retinoic Acid Binding Protein (CRABP) and delivered to the retinoic acid receptor α (RARα). RARα heterodimerizes with, and binds to RA responsive elements (RARE) present most often in gene promoters. In the classical pathway of RA action, RA binds to dimers of RARα and rexinoid receptors (RXR α, β, or γ) to induce expression of its downstream target genes, including RARβ. Upon activation, RARβ can regulate its own expression and that of its downstream genes, which function are mainly to inhibit cell growth. Alternatively, RA can be bound and transported to the nucleus by other factors such as FABP5. This delivers RA to other non-classical receptors such as PPARβ/δ and ERα which activate non-genomic pathways such as PDK-1/Akt or the ERα pathway. Contrary to the differentiation functions attributed to the classical pathway, the non-genomic pathways exert strong anti-apoptotic and proliferative effects on cancer cells. It is believed that the classical and non-genomic pathways are controlled by the relative abundance of their own ligands. RA has a stronger affinity for RARs compared to the other receptors and the classical pathway plays a dominant role over the non-genomic pathways. Thus, if RA is present with other ligands such as estrogen, signaling through the classical pathway is preferred to result in cell differentiation and growth inhibition.

Text mining of the figure suggests these Homo sapiens genes: FABP5, PDK1, RARA, RARB, CCND1
